Lens development in camera-type eye enabled by panx1a Drer
Organism: Danio rerio
Type: Gene Ontology causal activity model

Activities:
1. activity of panx1a [mutant phenotype: PMID 41767272]
   is causally upstream of or within lens development in camera-type eye [mutant phenotype: PMID 41767272]
2. activity of panx1a [mutant phenotype: PMID 41767272]
   is causally upstream of or within retina vasculature development in camera-type eye [mutant phenotype: PMID 41767272]

Gene products: panx1a